ZNF672: innate immunity interactions
Curated in InnateDB. Organism: Homo sapiens.

- CIITA interacts with ZNF672 (physical association; ZNF672 dna). chromatin immunoprecipitation assays, lymphocyte, Burkitt lymphoma cell line, PMID 18437201